An enzyme

Reaction
* ethylbenzene + H2O + acceptor = (S)-1-phenylethanol + reduced acceptor

Reactions in KEGG
* Ethylbenzene + H2O + Acceptor <=> (S)-1-Phenylethanol + Reduced acceptor (R05745)

Substrates
* ethylbenzene; H2O; acceptor

Products
* (S)-1-phenylethanol; reduced acceptor

Pathways
* Ethylbenzene degradation (map00642)
* Metabolic pathways (map01100)
* Microbial metabolism in diverse environments (map01120)

This enzyme is ethylbenzene hydroxylase.
EC 1.17.99.2
Class: Oxidoreductases > Acting on CH or CH2 groups > With unknown physiological acceptors
Systematic name: ethylbenzene:acceptor oxidoreductase
Also called: ethylbenzene dehydrogenase; ethylbenzene:(acceptor) oxidoreductase

Comment
* Involved in the anaerobic catabolism of ethylbenzene by denitrifying bacteria. Ethylbenzene is the preferred substrate; the enzyme from some strains oxidizes propylbenzene, 1-ethyl-4-fluorobenzene, 3-methylpent-2-ene and ethylidenecyclohexane. Toluene is not oxidized. p-Benzoquinone or ferrocenium can act as electron acceptor. Contains molybdopterin, [4Fe-4S] clusters and heme b.

Orthologs
* ethylbenzene hydroxylase subunit alpha (ebdA, K10700)

History
* EC 1.17.99.2 created 2001

References
* Kniemeyer O and Heider J. Ethylbenzene dehydrogenase, a novel hydrocarbon-oxidizing molybdenum/iron-sulfur/heme enzyme. J Biol Chem 276:21381-6 (2001) PMID:11294876
* Johnson HA et al. Isolation and characterization of anaerobic ethylbenzene dehydrogenase, a novel Mo-Fe-S enzyme. J Bacteriol 183:4536-42 (2001) PMID:11443088
